Estradiol
Salvelinus alpinus, Comparative Toxicogenomics Database, MeSH D004958

Estradiol binds to protein:
- SHBG (PMID 15556074)

Interactions in context:
- 4-tert-octylphenol inhibits the reaction [Estradiol binds to SHBG protein] (PMID 15556074)
- bisphenol A inhibits the reaction [Estradiol binds to SHBG protein] (PMID 15556074)
- Diethylstilbestrol inhibits the reaction [Estradiol binds to SHBG protein] (PMID 15556074)
- Ethinyl Estradiol inhibits the reaction [Estradiol binds to SHBG protein] (PMID 15556074)
- Genistein inhibits the reaction [Estradiol binds to SHBG protein] (PMID 15556074)
- Zearalenone inhibits the reaction [Estradiol binds to SHBG protein] (PMID 15556074)
